Valine, Leucine, and Isoleucine Metabolism in Escherichia coli str. K-12 substr. MG1655
Subsystem of iJR904, a genome-scale metabolic model of Escherichia coli str. K-12 substr. MG1655. It holds 15 reactions and 18 genes.

1. Acetolactate synthase, EC 2.2.1.6
   H+ + 2 Pyruvate => (S)-2-Acetolactate + CO2  (cytosol)
   Genes: (ilvN [b3670] and ilvB [b3671]) or (ilvI [b0077] and ilvH [b0078]) or (ilvG [b3768] and ilvM [b3769] and ilvG [b3767])
   Rhea 25252, 25251; KEGG R00226; MetaNetX MNXR95271

2. Ketol-acid reductoisomerase (2,3-dihydroxy-3-methylbutanoate), EC 1.1.1.86, 1.1.1.383
   (S)-2-Acetolactate + H+ + NADPH => (R)-2,3-Dihydroxy-3-methylbutanoate + NADP+  (cytosol)
   Genes: ilvC [b3774]
   Rhea 22070, 22068; KEGG R04439; MetaNetX MNXR97523

3. Dihydroxy-acid dehydratase (2,3-dihydroxy-3-methylbutanoate), EC 4.2.1.9
   (R)-2,3-Dihydroxy-3-methylbutanoate => 3-Methyl-2-oxobutanoate + H2O  (cytosol)
   Genes: ilvD [b3771]
   Rhea 24810, 24811; KEGG R04441; MetaNetX MNXR97358

4. 2-isopropylmalate synthase, EC 2.3.3.13
   3-Methyl-2-oxobutanoate + Acetyl-CoA + H2O => 3-Carboxy-3-hydroxy-4-methylpentanoate + CoA + H+  (cytosol)
   Genes: leuA [b0074]
   Rhea 21527, 21525; KEGG R01213; MetaNetX MNXR100879

5. 2-isopropylmalate hydratase, EC 4.2.1.33
   2-Isopropylmaleate + H2O <=> 3-Carboxy-3-hydroxy-4-methylpentanoate  (cytosol)
   Genes: leuC [b0072] and leuD [b0071]
   Rhea 16293, 16295; KEGG R03968; MetaNetX MNXR100826

6. Valine transaminase, EC 2.6.1.42, 2.6.1.6
   2-Oxoglutarate + L-Valine <=> 3-Methyl-2-oxobutanoate + L-Glutamate  (cytosol)
   Genes: ilvE [b3770]
   Rhea 24813, 24816; KEGG R01214; MetaNetX MNXR96230

7. Isoleucine transaminase, EC 2.6.1.42
   2-Oxoglutarate + L-Isoleucine <=> (S)-3-Methyl-2-oxopentanoate + L-Glutamate  (cytosol)
   Genes: ilvE [b3770]
   Rhea 24803, 24802; KEGG R02199; MetaNetX MNXR96228

8. Leucine transaminase (irreversible), EC 2.6.1.42, 2.6.1.6, 2.6.1.67
   4-Methyl-2-oxopentanoate + L-Glutamate => 2-Oxoglutarate + L-Leucine  (cytosol)
   Genes: tyrB [b4054] or ilvE [b3770]
   Rhea 18323, 18324; KEGG R01090; MetaNetX MNXR96229

9. 3-isopropylmalate dehydrogenase, EC 1.1.1.85
   3-Carboxy-2-hydroxy-4-methylpentanoate + NAD+ => 3-Carboxy-4-methyl-2-oxopentanoate + H+ + NADH  (cytosol)
   Genes: leuB [b0073]
   Rhea 10894, 10893; KEGG R04426; MetaNetX MNXR100878

10. 2-Oxo-4-methyl-3-carboxypentanoate decarboxylation, EC 1.1.1.85
   3-Carboxy-4-methyl-2-oxopentanoate + H+ => 4-Methyl-2-oxopentanoate + CO2  (cytosol)
   Genes: leuB [b0073]
   Rhea 25078, 25080; KEGG R01652; MetaNetX MNXR102180

11. 3-isopropylmalate dehydratase, EC 4.2.1.33
   3-Carboxy-2-hydroxy-4-methylpentanoate <=> 2-Isopropylmaleate + H2O  (cytosol)
   Genes: leuC [b0072] and leuD [b0071]
   Rhea 10679, 10677; KEGG R04001; MetaNetX MNXR100827

12. L-threonine deaminase, EC 4.3.1.19
   L-Threonine => 2-Oxobutanoate + Ammonium  (cytosol)
   Genes: ilvA [b3772] or tdcB [b3117] or sdaB [b2797] or sdaA [b1814]
   Rhea 22108, 22111; KEGG R00996; MetaNetX MNXR104714

13. 2-aceto-2-hydroxybutanoate synthase, EC 2.2.1.6
   2-Oxobutanoate + H+ + Pyruvate => (S)-2-Aceto-2-hydroxybutanoate + CO2  (cytosol)
   Genes: (ilvN [b3670] and ilvB [b3671]) or (ilvI [b0077] and ilvH [b0078]) or (ilvG [b3768] and ilvM [b3769] and ilvG [b3767])
   Rhea 27657, 27655; KEGG R08648; MetaNetX MNXR95260

14. Ketol-acid reductoisomerase (2-Acetolactate), EC 1.1.1.86
   (S)-2-Aceto-2-hydroxybutanoate + H+ + NADPH => (R)-2,3-Dihydroxy-3-methylpentanoate + NADP+  (cytosol)
   Genes: ilvC [b3774]
   Rhea 13496, 13494; MetaNetX MNXR100902

15. Dihydroxy-acid dehydratase (2,3-dihydroxy-3-methylpentanoate), EC 4.2.1.9
   (R)-2,3-Dihydroxy-3-methylpentanoate => (S)-3-Methyl-2-oxopentanoate + H2O  (cytosol)
   Genes: ilvD [b3771]
   Rhea 27694, 27696; KEGG R05070; MetaNetX MNXR97359

Genes: ilvN, ilvB, ilvI, ilvH, ilvG, ilvM, ilvD, ilvE, ilvC, leuB, leuC, leuD, leuA, tyrB, ilvA, tdcB, sdaB, sdaA